# HBZ
Organism: Homo sapiens

Complexes listed under this subunit:
Hemoglobin Portland-1 Variant 2 complex: HBZ x2, HBG2 x2 [ComplexPortal; PMID 7543751, 6683087, 11159543, 14755292, 19740759]